Organisms with evidence: Thunbergia alata
Source: PlantCyc 17.0

Steps:
1. a palmitoyl-[acp] + dioxygen + 2 reduced ferredoxin [iron-sulfur] cluster + 2 H+ => a sapienoyl-[acp] + 2 H2O + 2 oxidized ferredoxin [iron-sulfur] cluster (EC 1.14.19.26)
   enzyme: palmitoyl-ACP delta6 desaturase [Thunbergia alata], encoded by pTAD4; inhibited by potassium cyanide, hydrogen peroxide

Genes (1): pTAD4

Pathway name: sapienate biosynthesis

Identifier: PWY-5362
Pathway class: Unsaturated Fatty Acid Biosynthesis
Linked pathways: CPD-8176 -> acyl-[acyl-carrier protein] thioesterase pathway
Expected taxonomic range: Magnoliopsida
References: PMID 7961667

Summary:
Oleic acid (18:1Δ9) is the most commonly found mono-unsaturated fatty acids in plant oils. However a number of novel mono-unsaturated fatty acid species are naturally accumulated in some plants. The seed oil of Thunbergia alata is composed of 85% of the unusual fatty acid Δ6 hexadecenoic acid (16:1Δ6). Oils rich in Δ6 hexadecenoic acid may be suitable for induatrial use. Δ6 hexadecenoic acid can be oxidatively cleaved at the double bond to yield adipic acid, a precursor for nylon. Δ6 hexadecenoic acid is derived from 16:0-ACP by an acyl-ACP Δ6 desaturase found in T. alata.
